Curated chemical-gene interactions, Comparative Toxicogenomics Database
Organism: Mus musculus

The compound results in increased activity of protein:
- Cryz (PMID 17590382)

The compound results in increased expression of protein:
- Nqo1 (PMID 26473469)

The compound results in decreased susceptibility to protein:
- Tnfsf11 (PMID 23994090)

Interactions in context:
- the compound inhibits the reaction [TNFSF11 protein results in increased expression of AKT2 mRNA] (PMID 23994090)
- the compound inhibits the reaction [TNFSF11 protein results in increased expression of CAR2 mRNA] (PMID 23994090)
- the compound inhibits the reaction [TNFSF11 protein results in increased expression of CLCN7 mRNA] (PMID 23994090)
- the compound inhibits the reaction [TNFSF11 protein results in increased expression of CTSK mRNA] (PMID 23994090)
- the compound inhibits the reaction [TNFSF11 protein results in increased expression of FOS mRNA] (PMID 23994090)
- the compound inhibits the reaction [TNFSF11 protein results in increased expression of GAB2 mRNA] (PMID 23994090)
- the compound inhibits the reaction [TNFSF11 protein results in increased expression of MAPK3 mRNA] (PMID 23994090)
- the compound inhibits the reaction [TNFSF11 protein results in increased expression of MMP9 mRNA] (PMID 23994090)
- the compound inhibits the reaction [TNFSF11 protein results in increased expression of NFATC1 mRNA] (PMID 23994090)
- the compound inhibits the reaction [TNFSF11 protein results in increased expression of OSTM1 mRNA] (PMID 23994090)
- the compound inhibits the reaction [TNFSF11 protein results in increased expression of PIK3CG mRNA] (PMID 23994090)
- the compound inhibits the reaction [TNFSF11 protein results in increased expression of SRC mRNA] (PMID 23994090)
- the compound inhibits the reaction [TNFSF11 protein results in increased expression of TCIRG1 mRNA] (PMID 23994090)
- the compound inhibits the reaction [TNFSF11 protein results in increased expression of TRAF6 mRNA] (PMID 23994090)

Effects on cell and tissue processes:
- the compound inhibits the reaction [TNFSF11 protein results in increased multinuclear osteoclast differentiation], in Macrophages, Cell Line, Transformed, Cell Line, Tumor (PMID 23994090)
- the compound inhibits the reaction [TNFSF11 protein results in increased osteoclast development], in Macrophages, Cell Line, Transformed, Cell Line, Tumor (PMID 23994090)
- the compound inhibits the reaction [TNFSF11 protein results in increased regulation of bone resorption], in Macrophages, Cell Line, Transformed, Cell Line, Tumor (PMID 23994090)
- the compound inhibits the reaction [TNFSF11 protein results in increased TNFSF11-mediated signaling pathway], in Macrophages, Cell Line, Transformed, Cell Line, Tumor (PMID 23994090)

Compound: xanthohumol (MeSH C104536)
